Pathway figure: Exosome biogenesis: machinery, regulation, and therapeutic implications in cancer
Paper: Exosome biogenesis: machinery, regulation, and therapeutic implications in cancer. Qing-Fang Han, et al. Mol Cancer. 2022;21:207. PMC9623991, F6
Possible Homo sapiens genes, matched automatically to the figure's text: PANX1, GRM3, SNAR-E, HNRNPH1, TRPC5, STAT3, ORAI1, STIM1, SNAP23, SYT7
Possible Mus musculus genes, matched automatically to the figure's text: Panx1, ras, Grm3, Hnrnph1, Trpc5, Stat3, Orai1, Stim1, Rab27a, Snap23, Syt7

Caption: Aberrant activation of signaling pathways regulates exosome secretion in cancer. A. Increased Ca2+ in the cytosol that was caused by various stimuli contributes to the activity and function of multiple proteins mediating exosome generation, such as ESCRT, Alix-LBPA interaction, nSMase2, Munc13-4, and Syt7. B. RAS/RAF/MEK/ERK pathway signaling promotes the transcription of hnRNP H1, through which to facilitate exosome biogenesis by upregulating the expression of Alix and Rab27a. Moreover, there is a positive feedback loop between Ras signaling and hnRNP H1. In addition, ERK interacts with and phosphorylates Hrs, thereby promoting exosome secretion. C. Glutamine importer ASCT2 transfers extracellular glutamine (Gln) into the cell, where it can be converted into glutamate (Glu). Subsequently, intracellular glutamate is exported outside the cell by xCT. After binding to its receptor GRM3, GRM3 promotes Rab27-dependent exosome release. D. Activation of STAT3 promotes sequential phosphorylation of PKM2 and SNAP23, thereby accelerating the formation of the SNARE complex and exosome secretion
